Causal activity model. Organism: Danio rerio.

1. activity of gnptab [PMID 33055423]
   is causally upstream of or within heart morphogenesis [PMID 33055423]

Gene products: gnptab

Model: Heart morphogenesis enabled by gnptab Drer